Pathway figure: Myd88- and TRIF-Dependent Toll Like-Receptor 4 Inflammatory Signaling
Paper: Toll-Like Receptor Signaling in Depression. Leandra K. Figueroa-Hall, et al. Psychoneuroendocrinology. ;121:104843-104843. PMC7883590, F2
Candidate Homo sapiens genes, from OCR of the figure and alias matching: TLR4, IRAK2, MAL, TRAF6, CD14, TAB1, LBP, TRAF3, TNF, MT-CO2, IL1B, TBK1, IRF3

Caption: Toll-like receptor 4 (TLR4) signaling is initiated upon LPS binding to the leucine-rich repeats located in the N-terminal domain. The MyD88 pathway is initiated upon recruitment of the MAL and MyD88 adapters to the C-terminal TIR domains, which leads to activation of downstream signaling proteins for transcription and activation of pro-inflammatory genes, such as TNF and IL-6. TLR4 is then endocytosed for within 30 minutes of LPS stimulation for initiation of the TRIF-dependent signaling through recruitment of the TRAM and TRIF adapters, leading to activation of cytoplasmic proteins and production of type I interferons, RANTES/CCL5, and IP-10. The TLR4/MD2/CD14-LPS receptor complex then undergoes a Rab7b-mediated lysosomal degradation or TLR4-mediated retrograde transport back to the plasma membrane. Abbreviations- Rantes: Regulated on Activation, Normal T Cell Expressed and Secreted, IP-10: IFNγ-inducible protein, NO: nitric oxide, ROS: reactive oxygen species, COX2: cyclooxygenase II enzyme.
